Pathway: protoheme biosynthesis
Organism: Synechococcus sp. (strain JA-2-3B'a(2-13)) (Cyanobacteria bacterium Yellowstone B-Prime)

Class: Porphyrin-containing compound metabolism

Sub-pathway: protoheme from protoporphyrin-IX
Step 1 of 1: Ferrochelatase, gene hemH (CYB_2857), UniProt Q2JHZ4, EC 4.98.1.1
  heme b + 2 H(+) = protoporphyrin IX + Fe(2+) [RHEA:22584]
  Location: Cytoplasm
  Evidence for the pathway: by sequence model
